DNA-Cleaved-Recognition-Site (cpd26889) in ModelSEED biochemistry

Synonyms: DNA cleaved at recognition site

MetaCyc DNA-Cleaved-Recognition-Site

Formed in:
- DNA-With-Recognition-Site <=> DNA-Cleaved-Recognition-Site (rxn26032, EC 3.1.21.-)
- H2O + DNA-With-Recognition-Site <=> DNA-Cleaved-Recognition-Site (rxn43372, EC 3.1.21.-)